EC 3.5.1.50: pentanamidase (BRENDA)
Reaction: Pentanamide + H2O = pentanoate + NH3
Class: Hydrolases > Acting on carbon-nitrogen bonds, other than peptide bonds > In linear amides
Synonyms: valeramidase

Friedrich, C.G.; Mitrenga, G. Utilization of aliphatic amides and formation of two different amidases by Alcaligenes eutrophus (1981), J. Gen. Microbiol., 125, 367-374.
Organisms: Cupriavidus necator, Cupriavidus necator H16 / ATCC 23440 / NCIB 10442 / S-10-1
Natural substrates and products: pentanamide + H2O -> ? [Cupriavidus necator, Cupriavidus necator H16 / ATCC 23440 / NCIB 10442 / S-10-1]
Substrates and products: aliphatic carboxylic acid amides + H2O -> carboxylic acid + NH3 (acts more slowly on other short-chain aliphatic amides) [Cupriavidus necator, Cupriavidus necator H16 / ATCC 23440 / NCIB 10442 / S-10-1]; pentanamide + H2O -> pentanoate + NH3 [Cupriavidus necator, Cupriavidus necator H16 / ATCC 23440 / NCIB 10442 / S-10-1]
Specific activity: 0.014 µmol/min/mg (substrate: pentanamide) [Cupriavidus necator]
pH optimum: 8 (assay at) [Cupriavidus necator]